Organism: Escherichia coli O6:K15:H31 (strain 536 / UPEC)

Regulator: HTH-type transcriptional repressor PurR, gene purR (ECP_1605), UniProt Q0THG9
  Function: Is the main repressor of the genes involved in the de novo synthesis of purine nucleotides, regulating purB, purC, purEK, purF, purHD, purL, purMN and guaBA expression. PurR is allosterically activated to bind its cognate DNA by binding the purine corepressors, hypoxanthine or guanine, thereby effecting transcription repression.

Pathway: purine nucleotide biosynthesis (purine metabolism) in Escherichia coli O6:K15:H31 (strain 536 / UPEC).
